Relations of Homo sapiens taurocholate in HumanCyc, through Pathway Commons
The pairs below are inferred automatically from reactions and complexes. Any citations are for those, not for the pair itself.

taurocholate is produced from choloyl-CoA(4-) [PMID 2037576, 3741411, 6884990, 8034703, 10884298, 11980911 and 5 more]; taurine zwitterion [PMID 2037576, 8034703, 10884298, 11980911, 12543708, 12663868 and 1 more].